Ortholog: uncharacterized protein
KEGG ortholog K09920

Functional classification:
  KEGG Orthology (KO) > Not Included in Pathway or Brite > Poorly characterized > Function unknown

Genes in model organisms:
  Escherichia coli K-12 MG1655: yqiB
  Pseudomonas aeruginosa PAO1: PA4970

Cross-references:
  COG: COG3151
